EC 3.4.24.32: beta-lytic metalloendopeptidase

Other names: achromopeptidase component; Myxobacter beta-lytic proteinase
Class: Hydrolases (EC 3.-.-.-) > Acting on peptide bonds (peptidases) (EC 3.4.-.-) > Metalloendopeptidases (EC 3.4.24.-)
Reaction catalysed:
- Cleavage of N-acetylmuramoyl-|-Ala, and of the insulin B chain at 23-Gly-|-Phe-24 > 18-Val-|-Cys(SO3H)
Comments:
- From Achromobacter lyticus and Lysobacter enzymogenes.
- Digests bacterial cell walls.
- Myxobacter sp. AL-1 proteinase I also has characteristics of this enzyme.
- Belongs to peptidase family M23.
- Formerly EC 3.4.24.4 and EC 3.4.99.13.
Cofactors recorded on its proteins: Zn(2+) (2)

Swiss-Prot proteins (2 in 2 organisms):
- Achromobacter lyticus: P27458
- Lysobacter enzymogenes: P00801
